Organism: Homo sapiens
EC: 3.4.11.1, 3.4.13.23, 3.4.11.5
Location: Cytoplasm
General function: Involved in aminopeptidase activity
Specific function: Presumably involved in the processing and regular turnover of intracellular proteins. Catalyzes the removal of unsubstituted N-terminal amino acids from various peptides.
Domains: Peptidase_M17 (PF00883), Peptidase_M17_N (PF02789)

## Reactions
Peptide + Water = Proline + Peptide (experimental data; R00135)
reaction R00899 (experimental data)
R-S-Cysteinylglycine + Water = S-Substituted L-cysteine + Glycine (experimental data; R04951)

## Associated metabolites
L-Proline; Magnesium; Manganese; Cysteinylglycine; Glycine; L-Cysteine; Zinc; Water

## Pathways
Arginine and proline metabolism (map00330); Arginine and proline metabolism (map00330); Glutathione metabolism (map00480)

## Gene Ontology
Biological process: proteolysis
Cellular component: cytoplasm; mitochondrion; nucleus
Component: cell part; intracellular part; cytoplasm; intracellular
Function: ion binding; cation binding; metal ion binding; binding; catalytic activity; hydrolase activity; transition metal ion binding; peptidase activity; peptidase activity, acting on l-amino acid peptides; metallopeptidase activity; manganese ion binding; metalloexopeptidase activity; exopeptidase activity; aminopeptidase activity
Molecular function: magnesium ion binding; zinc ion binding; manganese ion binding; aminopeptidase activity; metalloexopeptidase activity
Process: metabolic process; macromolecule metabolic process; protein metabolic process; proteolysis

## References
PMID 14702039, PMID 15489334, PMID 19608861, PMID 1908238

Protein: Cytosol aminopeptidase (gene LAP3, UniProt P28838, HMDBP00865); also called LAP-3, Leucine aminopeptidase 3, Leucyl aminopeptidase, Peptidase S, Proline aminopeptidase, Prolyl aminopeptidase